# Sterol
KEGG compound C00370

## Properties
  Formula: C17H28O
  Exact mass: 248.2140
  Mol weight: 248.40

## Reactions
  UDP-glucose + Sterol <=> UDP + Sterol 3-beta-D-glucoside (R02113, EC 2.4.1.173)
  Phosphatidylcholine + Sterol <=> 1-Acyl-sn-glycero-3-phosphocholine + Steryl ester (R02114, EC 2.3.1.43)
  Steryl ester + H2O <=> Sterol + Fatty acid (R02115, EC 3.1.1.13)
  Sterol <=> (S)-2,3-Epoxysqualene (R02116)
  1,2-Diacyl-sn-glycerol + Sterol <=> 1-Acylglycerol + Steryl ester (R02693, EC 2.3.1.73)
  Long-chain acyl-CoA + Sterol <=> CoA + Long-chain 3-hydroxysterol ester (R12496, EC 2.3.1.26)

## Comment
  Generic compound in reaction hierarchy

## Cross-references
  PubChem: 3660
  ChEBI: 15889
  J-GLOBAL: J2.729.444H
